Organism: Bartonella tribocorum (strain DSM 28219 / CCUG 45778 / CIP 105476 / IBS 506)

Sub-pathway: L-homocysteine from S-adenosyl-L-homocysteine
Step 1 of 1: Adenosylhomocysteinase, gene ahcY (BT_0032), UniProt A9IL83, EC 3.13.2.1
  S-adenosyl-L-homocysteine + H2O = L-homocysteine + adenosine [RHEA:21708]
  Cofactors: NAD(+)
  Location: Cytoplasm
  Evidence for the pathway: by sequence model

Pathway: L-homocysteine biosynthesis (amino-acid biosynthesis) in Bartonella tribocorum (strain DSM 28219 / CCUG 45778 / CIP 105476 / IBS 506).
